MNXR183489: L-tyrosine,NADPH:oxygen oxidoreductase (N-hydroxylating, decarboxylating)

Reaction: CO2 + 2 NADP(+) + (E)-4-hydroxyphenylacetaldehyde oxime + 3 H2O = 2 H(+) + 2 O2 + 2 NADPH + L-tyrosine
Mass and charge balanced.
Compounds:
- CO2 (MNXM13; chebi:16526), CO2, charge 0, SMILES O=C=O
- NADP(+) (MNXM5; chebi:58349), C21H25N7O17P3, charge -3, SMILES NC(=O)C1=CC=C[N+]([C@@H]2O[C@H](COP(=O)([O-])OP(=O)([O-])OC[C@H]3O[C@@H](N4C=NC5=C4N=CN=C5N)[C@H](OP(=O)([O-])[O-])[C@@H]3O)[C@@H](O)[C@H]2O)=C1
- (E)-4-hydroxyphenylacetaldehyde oxime (MNXM725973; chebi:15666), C8H9NO2, charge 0, SMILES O/N=C/CC1=CC=C(O)C=C1
- H2O (WATER; mnx:WATER), H2O, charge 0, SMILES [H]O[H]
- H(+) (MNXM1; mnx:PROTON), H, charge 1, SMILES [H+]
- O2 (MNXM735438; chebi:15379), O2, charge 0, SMILES O=O
- NADPH (MNXM738702; chebi:57783), C21H26N7O17P3, charge -4, SMILES NC(=O)C1=CN([C@@H]2O[C@H](COP(=O)([O-])OP(=O)([O-])OC[C@H]3O[C@@H](N4C=NC5=C4N=CN=C5N)[C@H](OP(=O)([O-])[O-])[C@@H]3O)[C@@H](O)[C@H]2O)C=CC1
- L-tyrosine (MNXM76; chebi:58315), C9H11NO3, charge 0, SMILES [NH3+][C@@H](CC1=CC=C(O)C=C1)C(=O)[O-]

The same reaction in each source database:
- ModelSEED rxn40414 (L-tyrosine,NADPH:oxygen oxidoreductase (N-hydroxylating, decarboxylating)): 2 NADPH + 2 O2 + 2 H+ + L-Tyrosine = 3 H2O + 2 NADP + CO2 + (E)-4-Hydroxyphenylacetaldehyde-oxime
